Regulation of CGAS activity via palmitoylation and depalmitoylation by ZDHHC9 and LYPLAL1, respectively (Human).
GO-CAM causal activity model. Organism: Homo sapiens.
Gene products: CGAS, LYPLAL1, ZDHHC9

Steps, upstream to downstream:
1. protein-cysteine S-palmitoyltransferase activity, enabled by ZDHHC9 [direct assay: PMID 37802025]
   input: CGAS [PMID 37802025]
   part of: positive regulation of cGAS/STING signaling pathway [PMID 37802025]
   directly positively regulates (+) step 3 (CGAS double-stranded DNA binding) [direct assay: PMID 37802025]

2. palmitoyl-(protein) hydrolase activity, enabled by LYPLAL1 [direct assay: PMID 37802025]
   input: CGAS [PMID 37802025]
   part of: negative regulation of cGAS/STING signaling pathway [PMID 37802025]
   directly negatively regulates (-) step 3 (CGAS double-stranded DNA binding) [direct assay: PMID 37802025]

3. double-stranded DNA binding, enabled by CGAS [direct assay: PMID 32911482, PMID 32912999]
   occurs in: cytosol [PMID 31544964]
   part of: cGAS/STING signaling pathway [PMID 32911482, PMID 32912999]
   directly positively regulates (+) step 4 (CGAS molecular condensate scaffold activity) [direct assay: PMID 32911482, PMID 32912999]

4. molecular condensate scaffold activity, enabled by CGAS [direct assay: PMID 32911482, PMID 32912999]
   occurs in: cytosol [PMID 31544964]
   part of: cGAS/STING signaling pathway [PMID 32911482, PMID 32912999]
   directly positively regulates (+) step 5 (CGAS 2',3'-cyclic GMP-AMP synthase activity) [direct assay: PMID 30842659, PMID 30842662]

5. 2',3'-cyclic GMP-AMP synthase activity, enabled by CGAS [direct assay: PMID 32911482, PMID 32912999]
   occurs in: cytosol [PMID 31544964]
   part of: cGAS/STING signaling pathway [PMID 32911482, PMID 32912999]